# acetate---[acyl-carrier protein] ligase
EC 6.2.1.35
Class: Ligases > Forming carbon-sulfur bonds > Acid-thiol ligases
Systematic name: acetate:[acyl-carrier-protein] ligase (AMP-forming)
Also called: HS-acyl-carrier protein:acetate ligase; [acyl-carrier protein]:acetate ligase; MadH; ACP-SH:acetate ligase

[Reaction]
* ATP + acetate + an [acyl-carrier protein] = AMP + diphosphate + an acetyl-[acyl-carrier protein]

[Reactions in KEGG]
* ATP + Acetate + Acyl-carrier protein <=> AMP + Diphosphate + Acetyl-[acyl-carrier protein] (R09475)

[Substrates]
* ATP; acetate; [acyl-carrier protein]

[Products]
* AMP; diphosphate; acetyl-[acyl-carrier protein]

[Comment]
* This enzyme, from the anaerobic bacterium Malonomonas rubra, is a component of the multienzyme complex EC 7.2.4.4, biotin-dependent malonate decarboxylase. The enzyme uses the energy from hydrolysis of ATP to convert the thiol group of the acyl-carrier-protein-bound 2'-(5-phosphoribosyl)-3'-dephospho-CoA cofactor into its acetyl thioester [2].

[Orthologs]
* ACP-SH:acetate ligase (madH, K20415)

[History]
* EC 6.2.1.35 created 2008, modified 2018

[References]
* Hilbi H et al. Malonate decarboxylase of Malonomonas rubra, a novel type of biotin-containing acetyl enzyme. Eur J Biochem 207:117-23 (1992) PMID:1628643
* Berg M et al. The acyl carrier protein of malonate decarboxylase of Malonomonas rubra contains 2'-(5"-phosphoribosyl)-3'-dephosphocoenzyme A as a prosthetic group. Biochemistry 35:4689-96 (1996) PMID:8664258
* Berg M et al. Sequence of a gene cluster from Malonomonas rubra encoding components of the malonate decarboxylase Na+ pump and evidence for their function. Eur J Biochem 245:103-15 (1997) PMID:9128730
* Dimroth P and Hilbi H. Enzymic and genetic basis for bacterial growth on malonate. Mol Microbiol 25:3-10 (1997) PMID:11902724
